A Sonic hedgehog (Shh) response deficit in trisomic cells may be a common denominator for multiple features of Down syndrome
A Sonic hedgehog (Shh) response deficit in trisomic cells may be a common denominator for multiple features of Down syndrome. Duane G. Currier, et al. Prog Brain Res. ;197:223-236. PMC4405118, F1

A. In the pathway-off state Patched (Ptch) catalytically inhibits Smoothened (Smo) activity through an unidentified intermediate. Suppressor of Fused (SuFu) mediates cleavage of Gli2 and Gli3 into their repressor forms, lacking transactivation domains. The Gli2/3 repressors translocate to the nucleus where they repress transcription by binding target gene promoter sequences. B. Shh binding to Ptch inhibits its catalytic repression of Smo, resulting in activation of Smo and degradation of SuFu. In the absence of SuFu, Gli2/3 are phosphorylated to become the activator forms. Gli2/3 activators translocate to the nucleus where they promote transcription by recruiting other transcriptional activators to target gene promoters.

Text mining of the figure suggests these Homo sapiens genes: SMO, SHH, GLI3, GLI2, SUFU
Text mining of the figure suggests these Mus musculus genes: Smo, Shh, Gli3, Gli2, Sufu
